# MEAF6
Organism: Homo sapiens

Complexes listed under this subunit:
- ING4-TAP: KAT7, JADE1, JADE3, MEAF6, JADE2, ING4 [Compleat; PMID 16387653]
- HBO1 complex: KAT7, JADE1, ING5, JADE3, MEAF6, JADE2, ING4 [Compleat; PMID 16387653]
- ING5 (BRPF2, MOZ, MORF) complex: BRD1, KAT6B, ING5, KAT6A, MEAF6 [CORUM; PMID 16387653]
- ING5 (BRPF1, MOZ, MORF) complex: BRPF1, KAT6B, ING5, KAT6A, MEAF6 [CORUM; PMID 16387653]
- ING5 (BRPF3, MOZ, MORF) complex: KAT6B, ING5, KAT6A, MEAF6, BRPF3 [CORUM; PMID 16387653]
- ING5-TAP: KAT7, BRD1, BRPF1, JADE1, KAT6B, ING5, JADE3, KAT6A, MEAF6, JADE2, BRPF3 [Compleat; PMID 16387653]
- MOZ/MORF histone acetyltransferase complex: BRD1, BRPF1, KAT6B, ING5, KAT6A, MEAF6, BRPF3 [Compleat; PMID 16387653]
- MORF2 histone acetyltransferase complex: BRD1, KAT6B, ING5, MEAF6 [ComplexPortal; PMID 18794358, 14755292, 16387653]
- MORF3 histone acetyltransferase complex: KAT6B, ING5, MEAF6, BRPF3 [ComplexPortal; PMID 18794358, 14755292, 16387653]
- MORF1 histone acetyltransferase complex: BRPF1, KAT6B, ING5, MEAF6 [ComplexPortal; PMID 18794358, 14755292, 16387653]
- ING5 complex (ING5, JADE1, KAT7, MEAF6): KAT7, JADE1, ING5, MEAF6 [CORUM, ComplexPortal; PMID 22144582, 14755292, 16387653]
- ING5 complex (ING5, JADE2, KAT7, MEAF6): KAT7, ING5, MEAF6, JADE2 [CORUM, ComplexPortal; PMID 22144582, 14755292, 16387653]
- ING5 complex (ING5, JADE3, KAT7, MEAF6): KAT7, ING5, JADE3, MEAF6 [CORUM, ComplexPortal; PMID 22144582, 14755292, 16387653]
- MOZ2 histone acetyltransferase complex: BRD1, ING5, KAT6A, MEAF6 [ComplexPortal; PMID 18794358, 14755292, 16387653, 24633655]
- MOZ1 histone acetyltransferase complex: BRPF1, ING5, KAT6A, MEAF6 [ComplexPortal; PMID 18794358, 14755292, 16387653, 24633655]
- MOZ3 histone acetyltransferase complex: ING5, KAT6A, MEAF6, BRPF3 [ComplexPortal; PMID 18794358, 14755292, 16387653, 24633655]
- ING4 complex (ING4, JADE1, KAT7, MEAF6): KAT7, JADE1, MEAF6, ING4 [CORUM, Compleat, ComplexPortal; PMID 22144582, 14755292, 16387653]
- ING4 complex (ING4, JADE2, KAT7, MEAF6): KAT7, MEAF6, JADE2, ING4 [CORUM, Compleat, ComplexPortal; PMID 22144582, 14755292, 16387653]
- ING4 complex (ING4, JADE3, KAT7, MEAF6): KAT7, JADE3, MEAF6, ING4 [CORUM, Compleat, ComplexPortal; PMID 22144582, 14755292, 16387653]